Organism: Ignicoccus hospitalis (strain KIN4/I / DSM 18386 / JCM 14125)

Member: Digeranylgeranylglyceryl phosphate synthase, gene Igni_0416, UniProt A8A9J7, EC 2.5.1.42
  sn-3-O-(geranylgeranyl)glycerol 1-phosphate + (2E,6E,10E)-geranylgeranyl diphosphate = 2,3-bis-O-(geranylgeranyl)-sn-glycerol 1-phosphate + diphosphate [RHEA:18109]
  Cofactors: Mg(2+)
  Location: Cell membrane; Multi-pass membrane protein
  Evidence for the pathway: by sequence model
Member: Geranylgeranylglyceryl phosphate synthase, gene Igni_0425, UniProt A8A9K6, EC 2.5.1.41
  sn-glycerol 1-phosphate + (2E,6E,10E)-geranylgeranyl diphosphate = sn-3-O-(geranylgeranyl)glycerol 1-phosphate + diphosphate [RHEA:23404]
  Cofactors: Mg(2+)
  Location: Cytoplasm
  Evidence for the pathway: by sequence model
Member: Glycerol-1-phosphate dehydrogenase [NAD(P)+], gene egsA (Igni_1174), UniProt A8ABP9, EC 1.1.1.261
  sn-glycerol 1-phosphate + NAD(+) = dihydroxyacetone phosphate + NADH + H(+) [RHEA:21412]
  sn-glycerol 1-phosphate + NADP(+) = dihydroxyacetone phosphate + NADPH + H(+) [RHEA:21416]
  Cofactors: Zn(2+)
  Location: Cytoplasm
  Function: Catalyzes the NAD(P)H-dependent reduction of dihydroxyacetonephosphate (DHAP or glycerone phosphate) to glycerol 1-phosphate (G1P). The G1P thus generated is used as the glycerophosphate backbone of phospholipids in the cellular membranes of Archaea.
  Evidence for the pathway: by sequence model

Pathway: glycerophospholipid metabolism (membrane lipid metabolism) in Ignicoccus hospitalis (strain KIN4/I / DSM 18386 / JCM 14125).
